Anhalamine
KEGG compound C12231
Also called: N-Demethylanhalidine

[Properties]
* Formula: C11H15NO3
* Exact mass: 209.1052
* Mol weight: 209.24

[Reactions]
* R08445 (R08445)

[Pathways]
* Isoquinoline alkaloid biosynthesis (map00950)
* Biosynthesis of alkaloids derived from shikimate pathway (map01063)
* Metabolic pathways (map01100)
* Biosynthesis of secondary metabolites (map01110)

[Cross-references]
* PubChem: 14376
* KNApSAcK: C00042228
* NIKKAJI: J12.290D
